cd44c (ZFIN:ZDB-GENE-200316-1)
GO-CAM causal activity model. Organism: Danio rerio.

Annotated activities:
- cd44b acts causally upstream of or within negative regulation of innate immune response [PMID 30885554]
- cd44b acts causally upstream of or within antibacterial innate immune response [PMID 30885554]
- cd44b acts causally upstream of or within antiviral innate immune response [PMID 30885554]